Clptm1 mouse PMID:38942471
Organism: Mus musculus
Type: Gene Ontology causal activity model

Activities:
1. activity of Clptm1 [PMID 38942471]
   is causally upstream of or within memory [PMID 38942471]
2. activity of Clptm1 [PMID 38942471]
   is causally upstream of or within step 3 (regulation of synaptic plasticity) [PMID 38942471]
3. regulation of synaptic plasticity
   occurs in: hippocampus [PMID 38942471]
4. activity of Clptm1 [PMID 38942471]
   is causally upstream of or within inhibitory chemical synaptic transmission [PMID 38942471]

Gene products: Clptm1